Type: protein
Organism: Homo sapiens

Curated causal relations that act on it:
MARK2 (Serine/threonine-protein kinase MARK2) up-regulates the quantity of [this protein] by phosphorylation at Ser234 (QKTPLSQsMSVLPTS).
  Evidence (PMID 28396819; in vitro; done): We have now found that MARK2 phosphorylates Rab11-FIP1B/C at serine 234 in a consensus site similar to that previously identified in Rab11-FIP2.

Regulated entity: RAB11FIP1
Identifier: Q6WKZ4
Protein name: Rab11 family-interacting protein 1